Reaction: 1,2-dioctadec-6-9-12-15-tetraenoyl-sn-glycerol 3-phosphate + acyl carrier protein = OctadecatetraenoilACP + 1-octadec-6-9-12-15-tetraenoyl-sn-glycerol 3-phosphate
Not balanced or not checked.
Compounds:
- 1,2-dioctadec-6-9-12-15-tetraenoyl-sn-glycerol 3-phosphate (MNXM147351; biggM:pa184_6_9_12_15)
- acyl carrier protein (named as in the source reaction)
- OctadecatetraenoilACP (MNXM147530; biggM:octe_6_9_12_15_ACP)
- 1-octadec-6-9-12-15-tetraenoyl-sn-glycerol 3-phosphate (MNXM147680; biggM:1odec691215eg3p)

The same reaction in each source database:
- BiGG: Acyl carrier protein + 1,2-dioctadec-6-9-12-15-tetraenoyl-sn-glycerol 3-phosphate = 1-octadec-6-9-12-15-tetraenoyl-sn-glycerol 3-phosphate + OctadecatetraenoilACP

Names: 1-octadec-enoyl-sn-glycerol 3-phosphate O-acyltransferase (n-C18 4)

Source identifiers: BiGG AGPAT184_6_9_12_15
MetaNetX MNXR95578
